Organism: Homo sapiens
Category: Drug Action

## Compounds and other labels in the diagram
Lormetazepam

Pathway: Lormetazepam Drug Metabolism Action Pathway (PW146689)